Canertinib
Homo sapiens, Comparative Toxicogenomics Database, MeSH C420268

Canertinib results in decreased expression of mRNA:
- CXCL8, VEGFA (PMID 15956251)

Canertinib results in decreased expression of protein:
- CXCL8, VEGFA (PMID 15956251)

Canertinib results in decreased secretion of protein:
- CXCL8, VEGFA (PMID 15956251)

Canertinib results in decreased activity of protein:
- EGFR (PMID 21322567)
- TGFB1 (PMID 31652400)

Canertinib results in decreased activity of protein mutant form:
- EGFR (PMID 21322567)

Canertinib results in decreased phosphorylation of protein:
- EGFR (PMID 15956251)

Interactions in context:
- Canertinib inhibits the reaction [EGF protein results in increased phosphorylation of EGFR protein] (PMID 18927496)
- Canertinib inhibits the reaction [EGF protein results in increased phosphorylation of ERBB2 protein] (PMID 18927496)
- Canertinib inhibits the reaction [EGF protein results in increased phosphorylation of MAPK1 protein] (PMID 18927496)
- Canertinib inhibits the reaction [EGF protein results in increased phosphorylation of MAPK3 protein] (PMID 18927496)

Effects on cell and tissue processes:
- Canertinib promotes the reaction [Gemcitabine results in increased apoptotic process], in Breast, Cell Line, Tumor (PMID 11278435)
- Canertinib results in increased apoptotic process, in Breast, Cell Line, Tumor (PMID 11278435)
- SB 203580 inhibits the reaction [Canertinib promotes the reaction [Gemcitabine results in increased apoptotic process]], in Breast, Cell Line, Tumor (PMID 11278435)
- Canertinib results in decreased cell population proliferation, in Peripheral Nervous System, Cell Line, Tumor (PMID 18927496)
- Canertinib results in decreased neuron projection extension, in Cerebral Cortex, Neurons (PMID 31652400)
